MNXR195899: reaction in the MetaNetX namespace

Reaction: acetyl-CoA (MNXM1104266) + (-)-minovincinine (MNXM1371976) = (-)-echitovenine (MNXM1364830) + CoA (MNXM727276)
Mass and charge balanced.
Compounds:
- acetyl-CoA (MNXM1104266; chebi:57288), C23H34N7O17P3S, charge -4, SMILES CC(=O)SCCNC(=O)CCNC(=O)[C@H](O)C(C)(C)COP(=O)([O-])OP(=O)([O-])OC[C@H]1O[C@@H](N2C=NC3=C2N=CN=C3N)[C@H](O)[C@@H]1OP(=O)([O-])[O-]
- (-)-minovincinine (MNXM1371976; chebi:144373), C21H27N2O3, charge 1, SMILES COC(=O)C1=C2NC3=C(C=CC=C3)[C@@]23CC[NH+]2CCC[C@@]([C@@H](C)O)(C1)[C@H]23
- (-)-echitovenine (MNXM1364830; chebi:144384), C23H29N2O4, charge 1, SMILES COC(=O)C1=C2NC3=C(C=CC=C3)[C@@]23CC[NH+]2CCC[C@@]([C@@H](C)OC(C)=O)(C1)[C@H]23
- CoA (MNXM727276; chebi:57287), C21H32N7O16P3S, charge -4, SMILES CC(C)(COP(=O)([O-])OP(=O)([O-])OC[C@H]1O[C@@H](N2C=NC3=C2N=CN=C3N)[C@H](O)[C@@H]1OP(=O)([O-])[O-])[C@@H](O)C(=O)NCCC(=O)NCCS

The same reaction in each source database:
- KEGG R05870: Minovincinine + Acetyl-CoA <=> Echitovenine + CoA
- Rhea 61076: (-)-minovincinine + acetyl-CoA = (-)-echitovenine + CoA
